Organism: Yersinia pestis

Sub-pathway: D-glycero-alpha-D-manno-heptose 7-phosphate and D-glycero-beta-D-manno-heptose 7-phosphate from sedoheptulose 7-phosphate
Step 1 of 1: Phosphoheptose isomerase, gene gmhA (YPO3243), UniProt Q8ZBY7, EC 5.3.1.28
  2 D-sedoheptulose 7-phosphate = D-glycero-alpha-D-manno-heptose 7-phosphate + D-glycero-beta-D-manno-heptose 7-phosphate [RHEA:27489]
  Cofactors: Zn(2+)
  Location: Cytoplasm
  Function: Catalyzes the isomerization of sedoheptulose 7-phosphate in D-glycero-D-manno-heptose 7-phosphate.
  Evidence for the pathway: by sequence model

Pathway: D-glycero-D-manno-heptose 7-phosphate biosynthesis (carbohydrate biosynthesis) in Yersinia pestis.
